Organism: Pseudomonas aeruginosa PAO1
Location: Outer Membrane Vesicle
General function: transport
Specific function: protein transporter activity

## Gene Ontology
Component: membrane
Function: protein transporter activity
Process: transport

Protein: probable tolQ-type transport protein (PA2983)